An enzyme class
Reactions measured:
- NAD+ + L-Threonine <-> NADH + H+ + L-2-Amino-3-oxobutanoate
- NAD+ + L-Threonine <-> NADH + H+ + 2-Amino-acetoacetate
- L-Threonine + NADP+ <-> H+ + NADPH + L-2-Amino-3-oxobutanoate
- NAD+ + allo-Threonine <-> NADH + H+ + D-2-Amino-3-oxobutanoate
- NAD+ + Threo-beta-phenylserine <-> NADH + H+ + 2-Amino-3-phenyl-3-oxopropionate
- NAD+ + L-Threonine methyl ester <-> NADH + H+ + L-2-Amino-3-oxobutanoate methyl ester
- NAD+ + L-Threonine hydroxamate <-> NADH + H+ + L-2-Amino-3-oxobutoxamate
- NAD+ + L-Threonine amide <-> NADH + H+ + L-2-Amino-3-oxobutyramide
- NAD+ + L-Serine <-> NADH + H+ + L-2-Amino-3-oxopropionate
- NAD+ + 2-Amino-3-hydroxyvalerate <-> NADH + H+ + 2-Amino-3-oxovaleratee

EC 1.1.1.103, L-threonine 3-dehydrogenase (SABIO-RK enzyme)
Other names: L-threonine:NAD+ oxidoreductase; L-threonine dehydrogenase; threonine 3-dehydrogenase; threonine dehydrogenase; TDH
Class: Oxidoreductases > Acting on the CH-OH group of donors > With NAD(+) or NADP(+) as acceptor